# Probable 4-amino-4-deoxy-L-arabinose-phosphoundecaprenol flippase subunit ArnF (gene ARNF, UniProt A1ADB0, HMDBP13757); also called L-Ara4N-phosphoundecaprenol flippase subunit ArnF, Undecaprenyl phosphate-aminoarabinose flippase subunit ArnF

Organism: Escherichia coli APEC O1
Specific function: Translocates 4-amino-4-deoxy-L-arabinose-phosphoundecaprenol (alpha-L-Ara4N-phosphoundecaprenol) from the cytoplasmic to the periplasmic side of the inner membrane.

## Pathways
Cationic antimicrobial peptide (CAMP) resistance (map01503); lipopolysaccharide biosynthesis

## Associated metabolites
Lipopolysaccharide

## Gene Ontology
Biological process: lipid A biosynthetic process; lipopolysaccharide biosynthetic process
Cellular component: integral to plasma membrane
Molecular function: transmembrane transporter activity

## References
PMID 17293413